CDK4 (Homo sapiens): relations recorded in PhosphoSitePlus

CDK4 changes the state of FOXM1 [PMID 15302935, 16913845, 18669648, 19276368, 21712546, 22094256 and 12 more]; RB1 [PMID 1756735, 1826560, 1828392, 1828393, 1828394, 8246996 and 232 more]; WDR77 [PMID 11124803, 12432268, 16163738, 17081983, 17924679, 18187866 and 48 more].
CDK4 controls phosphorylation of BRCA1 [PMID 17334399, 23749302, 27251275]; CDC25A [PMID 28192398]; CDKN1A [PMID 12058028, 12730199, 15964852, 16508017, 16964243, 17325029 and 17 more]; CELF1 [PMID 18570922, 24151077, 26100016, 31383751]; DNMT1 [PMID 18452278, 18669648, 19276368, 19651622, 19690332, 20071362 and 26 more]; EGLN2 [PMID 23186163, 23749302, 24719451, 26644182, 27251275]; FLCN [PMID 18669648, 19276368, 19413330, 19651622, 19664994, 20068231 and 28 more]; FLNA [PMID 10775444, 12198493, 15024089, 15228085, 15302935, 16442073 and 72 more]; FOXM1 [PMID 15302935, 18669648, 19276368, 21712546, 22094256, 22424773 and 11 more]; FOXO1 [PMID 17038621, 18356527, 18408765, 18786403, 21441927, 23469153 and 2 more]; GATA4 [PMID 21447557]; KAT2A [PMID 24870244]; MDM4 [PMID 27927748]; MEF2D [PMID 17081983, 18491316, 18669648, 21712546, 21983960, 22424773 and 9 more]; PELP1 [PMID 17081983, 18669648, 19413330, 19651622, 20068231, 20164059 and 20 more]; RASSF1 [PMID 17563743, 18071316, 18514071, 19276349, 20655196, 21468893 and 1 more]; RB1 [PMID 1756735, 8449399, 8626527, 8805225, 9003781, 9010227 and 221 more]; RBL1 [PMID 7797074, 9144196, 10069453, 11884610, 12006580, 17495531 and 26 more]; RBL2 [PMID 9144196, 11157749, 12006580, 12435635, 19369195, 19413330 and 15 more]; RPRM [PMID 36185355]; RUNX2 [PMID 12231506, 16407259, 16613857, 17171635, 19351720, 21913213 and 2 more]; RUNX3 [PMID 19351720]; SMAD3 [PMID 9380693, 10197981, 15241418, 15520018, 16156666, 18032789 and 27 more]; SOD2 [PMID 23243068, 25578653, 27930699]; SPOP [PMID 23749302, 24719451, 25159151, 27251275, 29160310].
CDK4 controls phosphorylation of TCF3 [PMID 11114297, 19690332, 20068231, 21712546, 23186163, 23749302 and 3 more]; TFE3 [PMID 27251275, 32662822]; TFEB [PMID 18669648, 19276368, 19651622, 19690332, 20068231, 20164059 and 40 more]; TOB2 [PMID 19690332, 22496350, 23749302, 27251275, 32404348]; TP73 [PMID 12676926, 15985436, 22002055, 36721000]; TSC2 [PMID 18669648, 22496350, 23186163, 23312004, 23749302, 24117733 and 6 more]; VCP [PMID 18691976, 19335618, 20068231, 20097925, 23186163, 23312004 and 4 more]; WDR77 [PMID 17081983, 17924679, 18187866, 18212344, 18669648, 19362540 and 45 more].
CDK4 has its phosphorylation controlled by CDK7 [PMID 7954814, 8139570, 14754892, 16782892, 19075005, 19237555 and 15 more]; LYN [PMID 18479465]; MAPK8 [PMID 14754892, 16782892, 19237555, 19369195, 20484410, 23737759 and 8 more]; MAPK9 [PMID 14754892, 16782892, 19237555, 19369195, 20484410, 23737759 and 8 more]; SRC [PMID 18479465]; YES1 [PMID 18479465].
CDK4 has its state changed by LYN [PMID 9325318, 10831586, 14597415, 16782892, 17254966, 17254967 and 11 more]; SRC [PMID 9325318, 10831586, 14597415, 16782892, 17254966, 17254967 and 11 more].